Pathway: peptidoglycan recycling
Organism: Gamma-proteobacterium EBAC31A08

Class: Cell wall biogenesis

Member: Anhydro-N-acetylmuramic acid kinase, gene anmK, UniProt Q9F7Q9, EC 2.7.1.170
  1,6-anhydro-N-acetyl-beta-muramate + ATP + H2O = N-acetyl-D-muramate 6-phosphate + ADP + H(+) [RHEA:24952]
  Function: Catalyzes the specific phosphorylation of 1,6-anhydro-N-acetylmuramic acid (anhMurNAc) with the simultaneous cleavage of the 1,6-anhydro ring, generating MurNAc-6-P. Is required for the utilization of anhMurNAc either imported from the medium or derived from its own cell wall murein, and thus plays a role in cell wall recycling.
  Evidence for the pathway: by sequence model
